MNXR169430: reaction in the MetaNetX namespace

Reaction: adenosine 3',5'-bisphosphate (MNXM1103458) + 3alpha,7alpha,12alpha-trihydroxy-5beta-cholestan-26-oyl-4'-phosphopantetheine (MNXM163193) + 2 H(+) (MNXM1) = 3alpha,7alpha,12alpha-trihydroxy-5beta-cholestan-26-oyl-CoA (MNXM1103882) + H2O (WATER)
Mass and charge balanced.
Compounds:
- adenosine 3',5'-bisphosphate (MNXM1103458; chebi:58343), C10H11N5O10P2, charge -4, SMILES NC1=NC=NC2=C1N=CN2[C@@H]1O[C@H](COP(=O)([O-])[O-])[C@@H](OP(=O)([O-])[O-])[C@H]1O
- 3alpha,7alpha,12alpha-trihydroxy-5beta-cholestan-26-oyl-4'-phosphopantetheine (MNXM163193; chebi:132021), C38H65N2O11PS, charge -2, SMILES CC(CCC[C@@H](C)[C@H]1CC[C@H]2[C@@H]3[C@H](O)C[C@@H]4C[C@H](O)CC[C@]4(C)[C@H]3C[C@H](O)[C@]12C)C(=O)SCCNC(=O)CCNC(=O)[C@H](O)C(C)(C)COP(=O)([O-])[O-]
- H(+) (MNXM1; mnx:PROTON), H, charge 1, SMILES [H+]
- 3alpha,7alpha,12alpha-trihydroxy-5beta-cholestan-26-oyl-CoA (MNXM1103882; chebi:63001), C48H76N7O20P3S, charge -4, SMILES CC(CCC[C@@H](C)[C@H]1CC[C@H]2[C@@H]3[C@H](O)C[C@@H]4C[C@H](O)CC[C@]4(C)[C@H]3C[C@H](O)[C@]12C)C(=O)SCCNC(=O)CCNC(=O)[C@H](O)C(C)(C)COP(=O)([O-])OP(=O)([O-])OC[C@H]1O[C@@H](N2C=NC3=C2N=CN=C3N)[C@H](O)[C@@H]1OP(=O)([O-])[O-]
- H2O (WATER; mnx:WATER), H2O, charge 0, SMILES [H]O[H]

The same reaction in each source database:
- Rhea 50040: 3alpha,7alpha,12alpha-trihydroxy-5beta-cholestan-26-oyl-CoA + H2O = 3alpha,7alpha,12alpha-trihydroxy-5beta-cholestan-26-oyl-4'-phosphopantetheine + adenosine 3',5'-bisphosphate + 2 H(+)
